N(7)-methylguanine-tRNA biosynthesis in Mesomycoplasma hyopneumoniae (strain 232) (Mycoplasma hyopneumoniae)

Class: tRNA modification

Member: tRNA (guanine-N(7)-)-methyltransferase, gene trmB (mhp463), UniProt Q600J2, EC 2.1.1.33
  guanosine(46) in tRNA + S-adenosyl-L-methionine = N(7)-methylguanosine(46) in tRNA + S-adenosyl-L-homocysteine [RHEA:42708]
  Evidence for the pathway: by sequence model
